4-Nitrophenol Degradation

ModelSEED biochemistry holds 15 reactions in this class.

Broader classes: Nitrophenol Degradation; Phenolic Compound Degradation; Nitroaromatic Compound Degradation; Aromatic Compound Degradation; Degradation/Utilization/Assimilation

Pathways whose reactions all fall in this class (2):
- 4-nitrophenol degradation I (9 reactions)
- 4-nitrophenol degradation II (9 reactions)